phospholipid (Saccharomyces cerevisiae): relations recorded in KEGG
These relations were computed from reaction records, so a cited paper may support only one of the underlying steps.

phospholipid is used to produce monoacylglycerol phosphate; triglyceride.
phospholipid reacts with 1,2-diacyl-sn-glycerol.